MIR3610 (Homo sapiens): relations recorded in Comparative Toxicogenomics Database

MIR3610 is affected by bisphenol A [PMID 31601247]; fulvestrant [PMID 31601247].